RASA2 (RAS p21 protein activator 2)
Signalling relations curated in SPIKE. Organism: Homo sapiens.

- Member of: RASGAPs (family)